Secologanin Tryptamine Alkaloids
Homo sapiens, Comparative Toxicogenomics Database, MeSH D046948

Effects on cell and tissue processes:
- Secologanin Tryptamine Alkaloids results in decreased regulation of blood pressure, in Blood Vessels (PMID 6125096)
